Regulated entity: ERGIC3
Type: protein
Organism: Homo sapiens
Identifier: Q9Y282
Protein name: Endoplasmic reticulum-Golgi intermediate compartment protein 3

Curated causal relations that act on it:
1. ERGIC1 (Endoplasmic reticulum-Golgi intermediate compartment protein 1) stabilizes ERGIC3 by binding.
  Evidence (PMID 15308636; Homo sapiens, Hep-G2 cell): Among novel cycling proteins we have characterized ERGIC-32, a new ERGIC protein that interacts with human Erv46, a protein previously characterized in yeast and functioning in ER to Golgi protein trafficking. ERGIC-32 interacts with human Erv46 (hErv46) as revealed by covalent cross-linking and mistargeting experiments, and silencing of ERGIC-32 by small interfering RNAs increases the turnover of hErv46. We propose that ERGIC-32 functions as a modulator of the hErv41-hErv46 complex by stabilizing hErv46.